mmu-miR-20a-5p (part 1 of 3)
Mus musculus, DIANA-TarBase

Targets supported by HITS-CLIP (4871):
0610030E20Rik, 1110002E22Rik, 1110059E24Rik, 1110059G10Rik, 1600012H06Rik, 1600014C10Rik, 1700010I14Rik, 1700025G04Rik, 1700066M21Rik, 1700123O20Rik, 1810030O07Rik, 2210408I21Rik, 2310022A10Rik, 2310033P09Rik, 2410004B18Rik, 2510002D24Rik, 2510039O18Rik, 2610008E11Rik, 2610021A01Rik, 2700049A03Rik, 2900026A02Rik, 3110001I22Rik, 3425401B19Rik, 4833420G17Rik, 4921504E06Rik,
4921524J17Rik, 4930453N24Rik, 4930503L19Rik, 5031439G07Rik, 5730409E04Rik, 6030458C11Rik, 6430571L13Rik, A430005L14Rik, A930004D18Rik, Aagab, Aars2, Aass, Aatf, Abat, Abca1, Abca3, Abca5, Abca6, Abca9, Abcb10, Abcb7, Abcb8, Abcc1, Abcc2, Abcc3,
Abcc4, Abcc5, Abcc8, Abcc9, Abcd1, Abcd2, Abcg1, Abcg2, Abcg3, Abhd10, Abhd13, Abhd17b, Abhd17c, Abhd18, Abhd2, Abhd3, Abhd5, Ablim3, Abr, Abraxas1, Abraxas2, Acaa1a, Acaca, Acacb, Acad11,
Acad8, Acadsb, Acap2, Acbd3, Acbd7, Acer2, Acer3, Ackr3, Ackr5, Acmsd, Aco1, Acot2, Acot8, Acp2, Acp5, Acp6, Acsf2, Acsl1, Acsl3, Acsl4, Acsl5, Acsl6, Acsm3, Acsm5, Acss1,
Actn2, Actr10, Actr6, Actr8, Acvr1, Acvr1b, Acvr2a, Acyp2, Adam17, Adam19, Adam1a, Adam22, Adam8, Adamts2, Adamts5, Adamts6, Adamts7, Adamtsl3, Adamtsl5, Adarb1, Adck1, Adck5, Adcy3, Adcy5, Adcy7,
Add3, Adgre1, Adgre5, Adgrf5, Adgrg1, Adgrg6, Adgrl1, Adgrl3, Adh1, Adk, Adm, Adnp, Adnp2, Adora2a, Adora2b, Adprhl1, Adprm, Adsl, Adss1, Aebp2, Afap1l2, Afdn, Aff1, Aff3, Afg2a,
Afg3l1, Afg3l2, Aftph, Agap1, Agap2, Agbl5, Agfg1, Agfg2, Agl, Ago3, Ago4, Agpat3, Agpat5, Agtpbp1, Agtrap, Ahctf1, Ahcyl2, Ahdc1, Ahnak2, Ahr, Ahsa2, AI182371, AI464131, AI597479, AI987944,
Aida, Aifm2, Aig1, Ak4, Ak6, Akap1, Akap10, Akap11, Akap13, Akap6, Akap7, Akap9, Akirin1, Akirin2, Akna, Akr1c12, Akr1c13, Akr1c14, Akr1c18, Akr1c20, Akr1c6, Akr1d1, Akt2, Akt3, Aktip,
Alb, Alcam, Aldh1a7, Aldh1b1, Aldh3a2, Aldh4a1, Aldh5a1, Aldh7a1, Aldh8a1, Aldob, Alg11, Alg13, Alg2, Alg5, Alg9, Alkbh8, Alox5, Alox5ap, Alox8, Alpk2, Alpk3, Als2, Amacr, Amd1, Amer1,
Amigo2, Ammecr1, Ammecr1l, Ampd3, Amy1, Amz2, Anapc10, Anapc11, Anapc13, Anapc7, Angel2, Angpt1, Angptl4, Ank1, Ank2, Ankib1, Ankle2, Ankmy2, Ankra2, Ankrd10, Ankrd12, Ankrd23, Ankrd27, Ankrd28, Ankrd40,
Ankrd44, Ankrd49, Ankrd52, Ankrd6, Ankrd9, Anks1, Ankzf1, Anpep, Antxr2, Anxa11, Anxa8, Aopep, Aox3, Ap1ar, Ap1g1, Ap1s2, Ap1s3, Ap3m1, Ap3s2, Ap4e1, Ap4m1, Ap5m1, Ap5s1, Ap5z1, Apaf1,
Apba1, Apbb1, Apbb2, Apbb3, Apc, Apeh, Aph1b, Aplf, Apoa1, Apoa4, Apoa5, Apob, Apobec3, Apoc1, Apoc2l, Apoh, Apom, Appbp2, Appl1, Aqp1, Aqp11, Aqp9, Ar, Arap2, Arb2a,
Arel1, Arf2, Arfgef1, Arfgef2, Arglu1, Arhgap12, Arhgap15, Arhgap17, Arhgap18, Arhgap19, Arhgap20, Arhgap21, Arhgap24, Arhgap25, Arhgap26, Arhgap28, Arhgap32, Arhgap35, Arhgap42, Arhgap45, Arhgap5, Arhgap9, Arhgdib, Arhgef10, Arhgef10l,
Arhgef11, Arhgef12, Arhgef17, Arhgef18, Arhgef3, Arhgef37, Arhgef5, Arhgef6, Arhgef7, Arid1a, Arid1b, Arid3a, Arid4a, Arid5b, Arih1, Ark2n, Arl13b, Arl14ep, Arl15, Arl4a, Arl4c, Arl4d, Arl5a, Arl5b, Arl6ip6,
Armc1, Armc8, Armcx1, Armh3, Armh4, Arpin, Arrb1, Arrdc1, Arrdc2, Arrdc3, Art1, Art3, Arv1, Asah2, Asap2, Asb2, Asb3, Asb8, Ascc2, Ascc3, Asf1a, Asf1b, Asgr2, Ash1l, Asph,
Aspm, Aspscr1, Asxl1, Asxl2, Atad1, Atad5, Atat1, Ate1, Atf2, Atf6, Atf7, Atf7ip, Atg12, Atg13, Atg14, Atg2b, Atg3, Atg4b, Atg4c, Atg5, Atg9a, Atl2, Atm, Atmin, Atosa,
Atosb, Atp10a, Atp10d, Atp11a, Atp11b, Atp11c, Atp1a2, Atp1b1, Atp2b1, Atp2b4, Atp2c1, Atp6v0a1, Atp6v1c1, Atp6v1h, Atp7a, Atp8b4, Atp9b, Atr, Atrip, Atrn, Atrnl1, Atrx, Atxn1, Atxn1l, Atxn2,
Atxn3, Atxn7, Atxn7l1, AU022252, AU040320, Auh, AW209491, AW549877, Axin2, Azgp1, Azi2, B3gnt2, B4galnt1, B4galt2, B4galt3, B4galt5, B4galt6, B4gat1, B9d2, Babam2, Bacc1, Bace1, Bach1, Bach2, Bad,
Bag2, Bag3, Bag4, Bahcc1, Bahd1, Baiap2l1, Bambi, Bard1, Batf3, Baz1a, Baz2a, Baz2b, Bbc3, Bbln, Bbs1, Bbs12, Bbs7, Bbs9, Bbx, BC003965, BC004004, BC035044, BC037034, BC052040, BC055324,
Bcar3, Bcat1, Bcat2, Bckdha, Bckdhb, Bckdk, Bcl11a, Bcl11b, Bcl2, Bcl2l1, Bcl2l11, Bcl2l13, Bcl2l2, Bcl6, Bcl7a, Bcl9, Bclaf3, Bcor, Bcorl1, Bcr, Bdh1, Bdnf, Bdp1, Becn1, Bend5,
Best3, Bet1, Bfar, Bhlhb9, Bhlhe40, Bhlhe41, Bicc1, Bicd2, Bicral, Birc2, Birc3, Bivm, Blcap, Blk, Blm, Bloc1s5, Bloc1s6, Bltp1, Bltp3b, Bmf, Bod1l, Bpnt2, Bptf, Braf, Brap,
Brca1, Brca2, Brd10, Brd7, Brd9, Bri3bp, Brinp3, Brip1, Brpf1, Brpf3, Brwd1, Brwd3, Bscl2, Btaf1, Btbd1, Btbd10, Btbd6, Btbd7, Btbd8, Btbd9, Btd, Btg1, Btg2, Btg3, Btla,
Bub1, Bzw2, C030006K11Rik, C1d, C1galt1, C1qa, C1qtnf3, C2cd2, C2cd5, C3, C3ar1, C87436, C8a, C9, C9orf72, Ca12, Ca13, Ca3, Ca5a, Ca5b, Cab39, Cab39l, Cabin1, Cables2, Cacna1a,
Cacna1c, Cacna1d, Cacna1s, Cacna2d1, Cacnb2, Cacng1, Cacul1, Cad, Cadm1, Calcrl, Calhm2, Calr3, Camk1d, Camk2d, Camk2n1, Camsap1, Camsap2, Camta1, Cand2, Cap2, Capn15, Capn7, Carf, Carmil1, Carns1,
Casc3, Cask, Casp8, Casp8ap2, Casq2, Castor2, Casz1, Cav2, Cavin4, Cbfa2t2, Cbl, Cblb, Cbll1, Cbr1, Cbr4, Cbx2, Ccar2, Ccdc117, Ccdc126, Ccdc127, Ccdc141, Ccdc146, Ccdc149, Ccdc15, Ccdc167,
Ccdc174, Ccdc25, Ccdc47, Ccdc6, Ccdc69, Ccdc71l, Ccdc8, Ccdc86, Ccdc88a, Ccdc88c, Ccdc93, Ccdc97, Ccdc9b, Ccn1, Ccn2, Ccn4, Ccnc, Ccnd2, Ccne1, Ccne2, Ccnh, Ccnj, Ccnk, Ccnl1, Ccnt1,
Ccnt2, Ccny, Ccp110, Ccpg1, Ccr4, Ccr5, Ccr7, Ccsap, Ccser2, Cd151, Cd163, Cd180, Cd2, Cd200, Cd200r1, Cd226, Cd247, Cd274, Cd28, Cd2ap, Cd2bp2, Cd300lb, Cd302, Cd36, Cd38,
Cd3g, Cd4, Cd53, Cd6, Cd72, Cd80, Cd84, Cdadc1, Cdc14a, Cdc14b, Cdc27, Cdc37l1, Cdc40, Cdc42bpa, Cdc42se2, Cdc7, Cdca2, Cdca7l, Cdh5, Cdh8, Cdipt, Cdk12, Cdk13, Cdk14, Cdk17,
Cdk18, Cdk19, Cdk5r1, Cdk6, Cdk8, Cdkal1, Cdkl4, Cdkn2aip, Cdnf, Cdr2, Cds2, Cdyl, Cebpb, Cebpd, Cebpg, Cebpz, Celf1, Celf2, Celsr1, Cemip2, Cenpc1, Cenpf, Cenph, Cenpi, Cenpl,
Cenpt, Cenpu, Cep104, Cep120, Cep128, Cep162, Cep170, Cep170b, Cep192, Cep290, Cep41, Cep43, Cep44, Cep55, Cep70, Cep76, Cep85, Cep85l, Cep97, Cept1, Cercam, Cerk, Cers4, Cert1, Ces1d,
Ces2a, Cfap36, Cfap97, Cfl2, Cflar, Cgas, Cgrrf1, Champ1, Chchd10, Chchd4, Chd1, Chd2, Chd6, Chd7, Chd8, Chd9, Chek1, Chek2, Chfr, Chic1, Chic2, Chka, Chkb, Chlsn, Chm,
Chml, Chmp1b, Chmp1b2, Chmp7, Chordc1, Chpf2, Chpt1, Chrac1, Chrm4, Chrna1, Chst14, Chst2, Chst3, Chsy1, Chuk, Ciao1, Cib1, Cibar1, Cip2a, Cipc, Cisd1, Cisd2, Cish, Cit, Clasp1,
Clasp2, Clcc1, Clcf1, Clcn3, Clcn4, Clcn5, Clcn6, Cldn1, Cldn12, Cldn2, Clec4d, Clic5, Clint1, Clip1, Clip4, Clk1, Clk2, Clk3, Clk4, Cln3, Cln6, Cln8, Clock, Clp1, Clpb,
Clptm1, Clpx, Clspn, Cluh, Clybl, Cmah, Cmas, Cmc2, Cmip, Cmklr1, Cmpk1, Cmtm6, Cmtr2, Cmya5, Cnih4, Cnnm3, Cnot4, Cnot6l, Cnot7, Cnp, Cnst, Cntnap1, Cntrl, Coa4, Coa5,
Coa7, Coasy, Cobll1, Cog1, Cog3, Cog5, Cog6, Cog7, Cog8, Coil, Col17a1, Col25a1, Colec10, Commd10, Copg2, Coprs, Coq10a, Coq10b, Coq2, Coq3, Coq5, Coq6, Coq7, Coq8a, Coro2b,
Coro6, Cox10, Cox15, Cox6b2, Cp, Cpap, Cpb2, Cpd, Cpeb2, Cpeb3, Cpeb4, Cped1, Cplane1, Cplx2, Cpn2, Cpne1, Cpne3, Cpne6, Cpne8, Cpox, Cpped1, Cps1, Cpsf2, Cpsf4, Cpsf4l,
Cpsf6, Cpt1b, Cpt2, Crabp2, Cracr2a, Cramp1, Crat, Crbn, Creb1, Creb3, Creb3l2, Creb5, Crebbp, Crebl2, Crebrf, Crebzf, Creg1, Crem, Crip2, Crls1, Crnkl1, Crot, Crp, Crtc3, Cry1,
Crybg1, Crybg2, Crybg3, Cryl1, Cryzl1, Csf1r, Csf2rb, Csf2rb2, Csf3r, Csgalnact1, Csnk1g1, Csnk2a1, Csnk2a2, Cspg4, Csrnp1, Cstf1, Cstf2, Cstf2t, Cstf3, Ctc1, Ctdspl2, Ctla4, Ctnna3, Ctnnal1, Ctnnbl1,
Ctnnd1, Ctns, Ctr9, Ctsh, Ctso, Ctss, Cul2, Cul5, Cux1, Cwc22, Cwc25, Cxcl16, Cxcr4, Cxxc5, Cyb561a3, Cyb561d1, Cybc1, Cyfip1, Cyfip2, Cyld, Cyp1a2, Cyp20a1, Cyp26b1, Cyp27a1, Cyp2a12,
Cyp2c23, Cyp2c37, Cyp2c50, Cyp2c54, Cyp2c70, Cyp2d10, Cyp2d22, Cyp2d26, Cyp2d40, Cyp2d9, Cyp2e1, Cyp2f2, Cyp2j5, Cyp2r1, Cyp3a11, Cyp4a14, Cyp8b1, Cyria, Cyrib, Cyth1, Cyth4, Cytip, Cyyr1, D16Ertd472e, D5Ertd579e,
Daam1, Dab2ip, Dad1, Dagla, Dalrd3, Dap3, Dapk1, Dapk2, Dapp1, Dbp, Dbr1, Dbt, Dcaf1, Dcaf11, Dcaf12, Dcaf13, Dcaf15, Dcaf17, Dcaf5, Dcaf6, Dchs1, Dck, Dclk1, Dclk2, Dclre1b,
Dclre1c, Dcp1b, Dcp2, Dcph1, Dctd, Dctn5, Dcun1d2, Dcun1d3, Dcun1d4, Ddc, Ddhd1, Ddi2, Ddx10, Ddx20, Ddx28, Ddx39a, Ddx3y, Ddx46, Decr1, Decr2, Dedd, Dedd2, Def6, Def8, Dele1,
Dennd10, Dennd11, Dennd1a, Dennd1c, Dennd2b, Dennd2c, Dennd2d, Dennd4a, Dennd4b, Dennd4c, Dennd5b, Dennd6a, Depdc5, Deptor, Derl2, Derpc, Des, Dgat2, Dgcr2, Dgka, Dgkd, Dgke, Dgkg, Dgkh, Dglucy,
Dguok, Dhcr7, Dhrs7c, Dhrs7l, Dhx29, Dhx30, Dhx32, Dhx33, Dhx35, Dhx36, Dhx37, Dhx57, Dhx8, Diablo, Diaph1, Diaph2, Diaph3, Dicer1, Dido1, Dio1, Dio2, Dip2c, Dipk1a, Dipk2a, Dis3l,
Dis3l2, Dixdc1, Dlat, Dlc1, Dlg1, Dlg3, Dlg5, Dlgap4, Dll4, Dmac2l, Dmd, Dmgdh, Dmpk, Dmrt2, Dmrta2, Dmtf1, Dna2, Dnaaf5, Dnaaf9, Dnaja4, Dnajb14, Dnajb2, Dnajb4, Dnajb5, Dnajb9,
Dnajc1, Dnajc11, Dnajc16, Dnajc18, Dnajc21, Dnajc24, Dnajc3, Dnajc30, Dnajc5, Dnal1, Dnhd1, Dnmbp, Dnmt3a, Dock10, Dock2, Dock4, Dock5, Dock6, Dock8, Dock9, Dop1a, Dpagt1, Dpf3, Dph1, Dph5,
Dph6, Dpp3, Dpp4, Dpp8, Dpp9, Dpy19l1, Dpy19l3, Dpy19l4, Dpyd, Dpysl2, Dr1, Dram1, Dram2, Drd1, Drp2, Dsc2, Dse, Dsel, Dsn1, Dsp, Dst, Dtd1, Dtd2, Dtx2, Dtx3l,
Dtx4, Dus2, Dusp1, Dusp10, Dusp16, Dusp18, Dusp22, Dusp3, Dusp4, Dusp5, Dusp6, Dusp7, Dusp9, Dvl1, Dvl3, Dync1li1, Dync2i1, Dynlt2b, Dyrk1a, Dyrk1b, Dyrk2, Dyrk3, Dysf, Dzip3, E130308A19Rik,
E2f2, E2f5, E2f7, E2f8, Eaf1, Eapp, Ebag9, Ebf3, Ebna1bp2, Ebpl, Ecd, Echdc1, Eci2, Ecpas, Edc3, Edem1, Edem2, Edem3, Edil3, Edn1, Ednra, Edrf1, Eed, Eef1akmt2, Eef1akmt4,
Eeig1, Eeig2, Eepd1, Efcab14, Efl1, Egfr, Egln1, Egln3, Egr2, Egr3, Ehbp1l1, Ehhadh, Ehmt1, Eif1ax, Eif2ak1, Eif2ak3, Eif2ak4, Eif2b2, Eif2b4, Eif2s3y, Eif4e, Eif4e2, Eif4g3, Eif5b, Eipr1,
Elavl1, Elf1, Elf2, Elf4, Elk4, Ell, Ell2, Elmod2, Elmod3, Eln, Elovl2, Elovl6, Elovl7, Elp1, Emb, Emc1, Emg1, Emilin2, Eml1, Eml3, Emsy, Enc1, Endod1, Endog, Eng,
Enoph1, Enox2, Enpp1, Enpp3, Enpp4, Enpp5, Entpd1, Entpd5, Entpd7, Eogt, Eola1, Ep400, Epas1, Epb41, Epb41l1, Epb41l4b, Epb41l5, Epc1, Epc2, Epcip, Ephx2, Epm2aip1, Epn2, Eppk1, Eps15,
Eral1, Erbb2, Erbb4, Erc1, Ercc6, Ercc6l, Ercc8, Ereg, Erg28, Ergic2, Eri1, Erlin2, Ermp1, Ero1a, Erp29, Esam, Esf1, Ess2, Etaa1, Etfb, Etfbkmt, Etfbl, Etfdh, Ethe1, Etnk1,
Etnk2, Ets1, Etv3, Etv6, Evi2, Exoc1, Exoc2, Exoc4, Exoc5, Exoc6, Exoc8, Exosc4, Exosc5, Exosc7, Ext1, Extl3, Eya3, Eya4, Ezh1, Ezr, F11r, F2, F2rl1, F2rl2, F5,
Faah, Fabp1, Fadd, Faf1, Fah, Fahd1, Faim, Fam117a, Fam117b, Fam120b, Fam133b, Fam135a, Fam13c, Fam161b, Fam168a, Fam193a, Fam199x, Fam20a, Fam20b, Fam20c, Fam221a, Fam222b, Fam234b, Fam43a, Fam53b,
Fam72a, Fam76b, Fam78a, Fam8a1, Fam98a, Fancb, Fancc, Fancd2, Fanci, Far1, Fasl, Fastk, Fat1, Fbf1, Fbh1, Fbp1, Fbrs, Fbrsl1, Fbxl17, Fbxl20, Fbxl3, Fbxl4, Fbxl9, Fbxo10, Fbxo21,
Fbxo22, Fbxo25, Fbxo28, Fbxo3, Fbxo30, Fbxo32, Fbxo33, Fbxo34, Fbxo4, Fbxo40, Fbxo45, Fbxo5, Fbxo8, Fbxo9, Fbxw2, Fbxw7, Fcgr1, Fcgr2b, Fcho2, Fchsd2, Fech, Fem1a, Fem1b, Fem1c, Fermt3,
Ferry3, Fga, Fgd3, Fgd4, Fgd6, Fgf1, Fgf13, Fgf2, Fgfr1op2, Fgfr3, Fgfrl1, Fgg, Fggy, Fgl2, Fh1, Fhip1a, Fhip2a, Fhip2b, Fhl1, Fibp, Ficd, Fig4, Fignl1, Filip1, Fitm2,
Fiz1, Fjx1, Fkbp14, Fkbp15, Fkrp, Fktn, Flcn, Fli1, Flt4, Flvcr2, Fmnl1, Fmnl2, Fnbp1, Fnbp1l, Fndc3a, Fndc5, Fnip1, Fnip2, Focad, Fos, Fosb, Fosl1, Foxa1, Foxd1, Foxf2,
Foxj2, Foxj3, Foxk1, Foxn2, Foxn3, Foxo1, Foxo3, Foxo4, Foxp1, Foxq1, Fpgs, Fpgt, Frat2, Frem2, Frmd4b, Frmd5, Frmd8, Frmpd1, Frrs1, Frs2, Fry, Fryl, Fsaf1, Fsd1l, Ftcd,
Ftsj1, Fuca1, Fuca2, Fundc1, Furin, Fut8, Fxyd1, Fyb1, Fyco1, Fyttd1, Fzd3, Fzd5, Fzd6, Fzd7, G2e3, G6pc1, G6pc3, Gab1, Gab2, Gabbr1, Gabbr2, Gabpa, Gabpb1, Gabpb2, Gadd45a,
Galc, Galk2, Galm, Galnt10, Galnt12, Galnt15, Galnt2, Galnt6, Galnt7, Galt, Gan, Ganc, Gapvd1, Garem1, Garin3, Garre1, Gas2l3, Gas7, Gask1a, Gask1b, Gata3, Gata6, Gatad2b, Gatb, Gatd3a,
Gatm, Gbe1, Gbp2b, Gbp5, Gbp7, Gbp8, Gcc2, Gcfc2, Gclc, Gcn1, Gcnt1, Gcnt2, Gda, Gdf11, Gen1, Get1, Gfm2, Gga2, Gga3, Ggact, Ggta1, Gid4, Gigyf2, Gimap1, Gimap3,
Gimap4, Gimap7, Gimap8, Gimap9, Ginm1, Gipr, Git2, Gjb1, Gjb3, Gla, Glcci1, Glce, Gldc, Gle1, Gli3, Glipr1, Glis2, Glmn, Glrx, Glrx5, Gls2, Glt8d1, Gltpd2, Glyctk, Gm12185,
Gm20390, Gm20547, Gm20604, Gm20695, Gm20716, Gm21981, Gm21992, Gm28035, Gm28305, Gm28635, Gm29427, Gm2a, Gm35315, Gm37240, Gm38431, Gm42715, Gm43302, Gm44502, Gm45713, Gm45799, Gm45837, Gm49320, Gm49336, Gm49339, Gm49356,
Gm49388, Gm49394, Gm4952, Gm50387, Gm52968, Gmcl1, Gmeb2, Gmfb, Gmpr, Gmpr2, Gna13, Gnaq, Gnb4, Gnb5, Gnl3l, Gnpda2, Gnpnat1, Gnptab, Gnptg, Golga1, Golga3, Golga5, Golgb1, Golm2, Gopc,
Gosr1, Gpalpp1, Gpam, Gpatch11, Gpatch2, Gpatch2l, Gpatch8, Gpcpd1, Gpd2, Gphr, Gpkow, Gpm6b, Gpn3, Gpnmb, Gpr107, Gpr108, Gpr132, Gpr146, Gpr157, Gpr160, Gpr171, Gpr174, Gpr183, Gpr34, Gpr63,
Gpr68, Gprc5a, Gprc5b, Gprc5c, Gprin3, Gpt, Gramd1a, Gramd1c, Gramd2b, Grap2, Grb14, Grcc10, Grem2, Grhpr, Gripap1, Grk2, Grpel1, Grtp1, Gse1, Gskip, Gss, Gsta3, Gstcd, Gstm3, Gstm4,
Gstm6, Gstm7, Gstt1, Gstt2, Gtf2a1, Gtf2e1, Gtf2h1, Gtf2h2, Gtf2h4, Gtf2h5, Gtf3a, Gtf3c2, Gtf3c3, Gtf3c4, Gtf3c6, Gtpbp2, Gtpbp4, Gtpbp8, Gucd1, Gucy1a1, Gucy1b1, Guf1, Gulo, Gulp1, Gxylt1,
Gys1, Gys2, Gzf1, Gzma, Gzmb, H13, H1f2, H1f3, H1f4, H2-Ob, H2bc8, H3c11, H3c13, H3c14, H3c6, H3c8, H6pd, Habp4, Hacd3, Hace1, Hadhb, Hagh, Hao1, Hapstr1, Harbi1,
Has2, Haspin, Haus1, Haus2, Haus3, Haus6, Haus8, Hba-a1, Hbegf, Hc, Hccs, Hcfc2, Hdac4, Hdac6, Hdac9, Hdc, Hdgfl3, Hdhd2, Hdhd5, Heatr1, Heatr5a, Heatr5b, Heca, Hectd2, Hectd4,
Heg1, Helb, Helz, Helz2, Hemk1, Herc1, Herc2, Herc3, Herc4, Herpud2, Hes1, Hexim1, Hfe, Hgd, Hhex, Hibadh, Hibch, Hic2, Hid1, Hinfp, Hint2, Hint3, Hip1, Hip1r, Hipk1,
Hipk2, Hipk3, Hira, Hivep1, Hivep2, Hivep3, Hjv, Hk2, Hlf, Hltf, Hmbox1, Hmcn1, Hmg20a, Hmg20b, Hmgcs2, Hmgxb4, Hnf4a, Hnrnph3, Hnrnpr, Homer1, Hook1, Hook3, Hoxa5, Hoxa7, Hoxa9,
Hoxc11, Hp, Hpdl, Hpgds, Hps1, Hps3, Hps5, Hr, Hs2st1, Hs6st1, Hscb, Hsd17b11, Hsd17b7, Hsd3b3, Hsd3b7, Hsdl1, Hsdl2, Hsf2, Hspa2, Hspa4l, Hspb2, Hspb7, Hsph1, Htatsf1, Hvcn1,
Hycc1, Hycc2, Iars2, Iba57, Ibtk, Icmt, Icos, Ide, Idi1, Idua, Ier5, Iffo2, Ifih1, Ifit1bl1, Ifnar2, Ifngr2, Ifrd2, Ift140, Ift70b, Ift81, Igbp1, Igf1, Igf1r, Igf2bp3, Igfbp1,
Igip, Igsf23, Igsf3, Igsf8, Ikbke, Ikzf1, Ikzf2, Ikzf3, Ikzf4, Ikzf5, Il10, Il10rb, Il12a, Il12rb2, Il13, Il13ra1, Il15, Il17ra, Il17re, Il1r1, Il21, Il21r, Il24, Il2ra, Il2rb,
Il2rg, Il4ra, Il6ra, Il7r, Ildr1, Ilrun, Impa2, Inafm2, Inca1, Ing1, Ing2, Ing4, Ing5, Inhba, Inhbb, Inip, Ino80, Ino80c, Ino80d, Inpp4a, Inpp4b, Inpp5a, Inpp5d, Inpp5k, Insig2,
Insr, Ints12, Ints2, Ints4, Ints5, Ints6, Ints6l, Ints7, Ints8, Ip6k2, Ipcef1, Ipmk, Ipo11, Ipo13, Ipo8, Ipp, Ippk, Iqcb1, Iqgap2, Iqschfp, Iqsec1, Irak2, Irak3, Irak4, Ireb2,
Irf2, Irf2bpl, Irf4, Irf5, Irs1, Irs2, Irx2, Isca1, Islr, Ist1, Itch, Itfg1, Itga4, Itga6, Itga7, Itgal, Itgb2, Itgb6, Itgb8, Itih1, Itih2, Itih3, Itih4, Itk, Itm2a,
Itpr1, Itpr2, Itpr3, Itprid2, Itpripl2, Itsn1, Itsn2, Ivd, Iws1, Izumo1r, Jade1, Jade2, Jag1, Jagn1, Jak2, Jak3, Jakmip1, Jam2, Jarid2, Jazf1, Jcad, Jmjd1c, Jrkl, Jun, Kank3,
Kansl1, Kansl1l, Kansl3, Kantr, Kat14, Kat2b, Kat6a, Kat6b, Katnal1, Katnbl1, Katnip, Kbtbd11, Kbtbd12, Kbtbd2, Kbtbd7, Kbtbd8, Kcnb1, Kcng2, Kcnj12, Kcnj2, Kcnk3, Kcnk6, Kcnn3, Kcnn4, Kcnq1,
Kctd11, Kctd12, Kctd12b, Kctd18, Kctd9, Kdm1b, Kdm2b, Kdm3a, Kdm4b, Kdm4c, Kdm5a, Kdm5b, Kdm7a, Kdr, Kdsr, Keap1, Khdc4, Khnyn, Kidins220, Kif13a, Kif15, Kif16b, Kif18a, Kif1b, Kif20b,
Kif21a, Kif21b, Kif22, Kif26b, Kif2a, Kif3a, Kif3b, Kif4, Kifap3, Kit, Kitl, Klb, Klc1, Klf10, Klf11, Klf12, Klf13, Klf15, Klf2, Klf4, Klf5, Klf7, Klhdc10, Klhl12, Klhl15,
Klhl18, Klhl2, Klhl20, Klhl24, Klhl28, Klhl3, Klhl30, Klhl41, Klhl42, Klhl5, Klhl6, Klhl7, Klhl8, Klhl9, Klk10, Klrd1, Kmo, Kmt2a, Kmt2b, Kmt2d, Kmt2e, Kmt5b, Kng1, Kng2, Knl1,
Knop1, Knstrn, Kntc1, Kpna1, Kpna3, Kpna4, Krabd3, Kras, Kremen1, Kri1, Krit1, Krt17, Krt222, Ksr1, Kti12, Ktn1, Kyat1, Kyat3, Kynu, L2hgdh, L3mbtl2, L3mbtl3, Lactb2, Lair1, Lama5,
Lamtor3, Lancl1, Lancl2, Lancl3, Laptm5, Larp1b, Larp4, Larp4b, Las1l, Lat, Lats1, Lats2, Lax1, Lbr, Lca5, Lck, Lclat1, Lcmt2, Lcor, Lcorl, Lcp1, Lcp2, Ldah, Ldb3, Ldlrad3,
Lef1, Lefty1, Lekr1, Lemd1, Lemd3, Leng8, Leprotl1, Letm1, Letm2, Letmd1, Lfng, Lgals7, Lgalsl, Lhfpl2, Lif, Lifr, Lig3, Lilrb4b, Limch1, Limd1, Limk1, Limk2, Lims2, Lin52, Lin54,
Lin7c, Lins1, Lipt1, Llgl2, Lmbr1l, Lmbrd1, Lmbrd2, Lmln, Lmnb2, Lmo7, Lmod2, Lnpep, Lnpk, Lnx2, Lonp2, Lonrf1, Lonrf3, Lpar6, Lpcat1, Lpgat1, Lpin1, Lpin2, Lpl, Lpp, Lpxn,
Lratd2, Lrba, Lrch1, Lrch3, Lrch4, Lrif1, Lrig2, Lrig3, Lrp11, Lrp12, Lrp5, Lrp8, Lrrc1, Lrrc14, Lrrc14b, Lrrc32, Lrrc40, Lrrc8a, Lrrc8b, Lrrc8c, Lrrc8d, Lrrcc1, Lrrk2, Lsg1, Lsm11,
Lsm14b, Lsm3, Lsmem2, Lss, Ltb, Ltbp2, Ltn1, LTO1, Luc7l, Luc7l3, Luzp1, Ly75, Lypd6, Lypla1, Lyplal1, Lyset, Lyst, Macir, Maco1, Macroh2a1, Mad2l1, Maf, Maff, Mafg, Mafk,
Magi3, Magt1, Maip1, Mal2, Malt1, Maml1, Maml2, Maml3, Man1a, Man1a2, Man1c1, Manea, Maob, Map1a, Map1b, Map2k4, Map2k7, Map3k1, Map3k10, Map3k11, Map3k12, Map3k13, Map3k14, Map3k2, Map3k20,
Map3k4, Map3k8, Map4k2, Map4k3, Map4k5, Map7, Map9, Mapda, Mapk1ip1, Mapk1ip1l, Mapk4, Mapk8, Mapk8ip3, Mapk9, Mapkapk5, Mapre3, Marchf2, Marchf5, Marchf6, Marchf7, Marchf8, Marf1, Mark2, Mark3, Mars1,
Marveld2, Masp2, Mast3, Mastl, Mat1a, Mau2, Mb21d2, Mbd1, Mbd5, Mbd6, Mblac2, Mbnl3, Mboat2, Mboat7, Mbtd1, Mbtps2, Mcam, Mccc1, Mccc2, Mcf2l, Mcm10, Mcm9, Mctp2, Mcub, Mdfic,
Mdn1, Mdp1, Me2, Me3, Meak7, Mecp2, Med12, Med12l, Med13, Med13l, Med14, Med16, Med17, Med18, Med19, Med20, Med21, Med23, Med25, Med26, Med27, Med28, Med30, Med7, Medag,
Mef2a, Mef2c, Mef2d, Megf10, Megf8, Megf9, Meis2, Meis3, Melk, Mepce, Mesd, Met, Metrnl, Mettl15, Mettl21a, Mettl26, Mettl8, Mettl9, Mex3b, Mex3d, Mfap3, Mfap3l, Mfap5, Mfn1, Mfn2,
Mfsd11, Mfsd6, Mga, Mgarp, Mgat2, Mgat3, Mgat4b, Mgat5, Mgll, Mgst1, Mia2, Mia3, Mib1, Mical1, Mical2, Mical3, Micall1, Micos13, Micu3, Mid2, Mideas, Mief1, Mief2, Mier1, Mier3,
Miga1, Miga2, Mindy1, Mindy3, Mink1, Minpp1, Mios, Mis12, Mis18a, Mis18bp1, Miso1, Mitf, Mkln1, Mknk1, Mkrn1, Mkrn2, Mlf1, Mlh3, Mlkl, Mllt10, Mllt11, Mllt3, Mllt6, Mlxip, Mlxipl,
Mlycd, Mmaa, Mmachc, Mmd, Mmgt1, Mmp15, Mms19, Mms22l, Mnat1, Mns1, Moap1, Mob1b, Mob2, Mob3a, Mob3b, Mob3c, Mob4, Mon2, Morc2a, Morc3, Mosmo, Mospd2, Mospd3, Mpc2, Mpeg1,
Mphosph8, Mphosph9, Mpp1, Mpp7, Mppe1, Mpst, Mpzl2, Mrc1, Mre11a, Mrm3, Mroh1, Mrpl15, Mrpl16, Mrpl17, Mrpl19, Mrpl3, Mrpl35, Mrpl39, Mrpl4, Mrpl46, Mrpl50, Mrpl51, Mrpl52, Mrps10, Mrps18a,
Mrps22, Mrps24, Mrps25, Mrps27, Mrps28, Mrps30, Mrps35, Mrps9, Mrrf, Mrs2, Mrtfa, Mrtfb, Ms4a4b, Ms4a4c, Ms4a6b, Ms4a6d, Ms4a7, Msantd4, Msh3, Msi2, Msl1, Msl2, Msl3l2, Msr1, Msrb2
